BioModels MODEL1112100000: Jönsson2005_WUSCHELexpression_ShootApicalMeristem (part 6 of 29)

Publication: PMID 15961462

This is a Systems Biology Markup Language (SBML) file, generated by MathSBML 2.5.13 (4 May 2006) 13-May-2006 20:05:11.205513. SBML is a form of XML, and most XML files will not display properly in an internet browser. To view the contents of an XML file use the "Page Source" or equivalent button on you browser.

164. Activation/Inhibition of Wuschel by A and Y in Cell 164: (nothing) => Wuschel in Cell 164 [Cell 164]
   modifiers: Brusselator Variable A in Cell 164 [Cell 164] (raises the rate), Diffusible Wuschel Inhibitor in Cell 164 [Cell 164] (lowers the rate)
   rate = Sigma(hw + A_164 * Twa + Twy * Y_164) * tauw^(-1)
165. Activation/Inhibition of Wuschel by A and Y in Cell 165: (nothing) => Wuschel in Cell 165 [Cell 165]
   modifiers: Brusselator Variable A in Cell 165 [Cell 165] (raises the rate), Diffusible Wuschel Inhibitor in Cell 165 [Cell 165] (lowers the rate)
   rate = Sigma(hw + A_165 * Twa + Twy * Y_165) * tauw^(-1)
166. Activation/Inhibition of Wuschel by A and Y in Cell 166: (nothing) => Wuschel in Cell 166 [Cell 166]
   modifiers: Brusselator Variable A in Cell 166 [Cell 166] (raises the rate), Diffusible Wuschel Inhibitor in Cell 166 [Cell 166] (lowers the rate)
   rate = Sigma(hw + A_166 * Twa + Twy * Y_166) * tauw^(-1)
167. Activation/Inhibition of Wuschel by A and Y in Cell 167: (nothing) => Wuschel in Cell 167 [Cell 167]
   modifiers: Brusselator Variable A in Cell 167 [Cell 167] (raises the rate), Diffusible Wuschel Inhibitor in Cell 167 [Cell 167] (lowers the rate)
   rate = Sigma(hw + A_167 * Twa + Twy * Y_167) * tauw^(-1)
168. Activation/Inhibition of Wuschel by A and Y in Cell 168: (nothing) => Wuschel in Cell 168 [Cell 168]
   modifiers: Brusselator Variable A in Cell 168 [Cell 168] (raises the rate), Diffusible Wuschel Inhibitor in Cell 168 [Cell 168] (lowers the rate)
   rate = Sigma(hw + A_168 * Twa + Twy * Y_168) * tauw^(-1)
169. Activation/Inhibition of Wuschel by A and Y in Cell 169: (nothing) => Wuschel in Cell 169 [Cell 169]
   modifiers: Brusselator Variable A in Cell 169 [Cell 169] (raises the rate), Diffusible Wuschel Inhibitor in Cell 169 [Cell 169] (lowers the rate)
   rate = Sigma(hw + A_169 * Twa + Twy * Y_169) * tauw^(-1)
170. Activation/Inhibition of Wuschel by A and Y in Cell 170: (nothing) => Wuschel in Cell 170 [Cell 170]
   modifiers: Brusselator Variable A in Cell 170 [Cell 170] (raises the rate), Diffusible Wuschel Inhibitor in Cell 170 [Cell 170] (lowers the rate)
   rate = Sigma(hw + A_170 * Twa + Twy * Y_170) * tauw^(-1)
171. Activation/Inhibition of Wuschel by A and Y in Cell 171: (nothing) => Wuschel in Cell 171 [Cell 171]
   modifiers: Brusselator Variable A in Cell 171 [Cell 171] (raises the rate), Diffusible Wuschel Inhibitor in Cell 171 [Cell 171] (lowers the rate)
   rate = Sigma(hw + A_171 * Twa + Twy * Y_171) * tauw^(-1)
172. Activation/Inhibition of Wuschel by A and Y in Cell 172: (nothing) => Wuschel in Cell 172 [Cell 172]
   modifiers: Brusselator Variable A in Cell 172 [Cell 172] (raises the rate), Diffusible Wuschel Inhibitor in Cell 172 [Cell 172] (lowers the rate)
   rate = Sigma(hw + A_172 * Twa + Twy * Y_172) * tauw^(-1)
173. Activation/Inhibition of Wuschel by A and Y in Cell 173: (nothing) => Wuschel in Cell 173 [Cell 173]
   modifiers: Brusselator Variable A in Cell 173 [Cell 173] (raises the rate), Diffusible Wuschel Inhibitor in Cell 173 [Cell 173] (lowers the rate)
   rate = Sigma(hw + A_173 * Twa + Twy * Y_173) * tauw^(-1)
174. Activation/Inhibition of Wuschel by A and Y in Cell 174: (nothing) => Wuschel in Cell 174 [Cell 174]
   modifiers: Brusselator Variable A in Cell 174 [Cell 174] (raises the rate), Diffusible Wuschel Inhibitor in Cell 174 [Cell 174] (lowers the rate)
   rate = Sigma(hw + A_174 * Twa + Twy * Y_174) * tauw^(-1)
175. Activation/Inhibition of Wuschel by A and Y in Cell 175: (nothing) => Wuschel in Cell 175 [Cell 175]
   modifiers: Brusselator Variable A in Cell 175 [Cell 175] (raises the rate), Diffusible Wuschel Inhibitor in Cell 175 [Cell 175] (lowers the rate)
   rate = Sigma(hw + A_175 * Twa + Twy * Y_175) * tauw^(-1)
176. Activation/Inhibition of Wuschel by A and Y in Cell 176: (nothing) => Wuschel in Cell 176 [Cell 176]
   modifiers: Brusselator Variable A in Cell 176 [Cell 176] (raises the rate), Diffusible Wuschel Inhibitor in Cell 176 [Cell 176] (lowers the rate)
   rate = Sigma(hw + A_176 * Twa + Twy * Y_176) * tauw^(-1)
177. Activation/Inhibition of Wuschel by A and Y in Cell 177: (nothing) => Wuschel in Cell 177 [Cell 177]
   modifiers: Brusselator Variable A in Cell 177 [Cell 177] (raises the rate), Diffusible Wuschel Inhibitor in Cell 177 [Cell 177] (lowers the rate)
   rate = Sigma(hw + A_177 * Twa + Twy * Y_177) * tauw^(-1)
178. Activation/Inhibition of Wuschel by A and Y in Cell 178: (nothing) => Wuschel in Cell 178 [Cell 178]
   modifiers: Brusselator Variable A in Cell 178 [Cell 178] (raises the rate), Diffusible Wuschel Inhibitor in Cell 178 [Cell 178] (lowers the rate)
   rate = Sigma(hw + A_178 * Twa + Twy * Y_178) * tauw^(-1)
179. Activation/Inhibition of Wuschel by A and Y in Cell 179: (nothing) => Wuschel in Cell 179 [Cell 179]
   modifiers: Brusselator Variable A in Cell 179 [Cell 179] (raises the rate), Diffusible Wuschel Inhibitor in Cell 179 [Cell 179] (lowers the rate)
   rate = Sigma(hw + A_179 * Twa + Twy * Y_179) * tauw^(-1)
180. Activation/Inhibition of Wuschel by A and Y in Cell 180: (nothing) => Wuschel in Cell 180 [Cell 180]
   modifiers: Brusselator Variable A in Cell 180 [Cell 180] (raises the rate), Diffusible Wuschel Inhibitor in Cell 180 [Cell 180] (lowers the rate)
   rate = Sigma(hw + A_180 * Twa + Twy * Y_180) * tauw^(-1)
181. Activation/Inhibition of Wuschel by A and Y in Cell 181: (nothing) => Wuschel in Cell 181 [Cell 181]
   modifiers: Brusselator Variable A in Cell 181 [Cell 181] (raises the rate), Diffusible Wuschel Inhibitor in Cell 181 [Cell 181] (lowers the rate)
   rate = Sigma(hw + A_181 * Twa + Twy * Y_181) * tauw^(-1)
182. Activation/Inhibition of Wuschel by A and Y in Cell 182: (nothing) => Wuschel in Cell 182 [Cell 182]
   modifiers: Brusselator Variable A in Cell 182 [Cell 182] (raises the rate), Diffusible Wuschel Inhibitor in Cell 182 [Cell 182] (lowers the rate)
   rate = Sigma(hw + A_182 * Twa + Twy * Y_182) * tauw^(-1)
183. Activation/Inhibition of Wuschel by A and Y in Cell 183: (nothing) => Wuschel in Cell 183 [Cell 183]
   modifiers: Brusselator Variable A in Cell 183 [Cell 183] (raises the rate), Diffusible Wuschel Inhibitor in Cell 183 [Cell 183] (lowers the rate)
   rate = Sigma(hw + A_183 * Twa + Twy * Y_183) * tauw^(-1)
184. Activation/Inhibition of Wuschel by A and Y in Cell 184: (nothing) => Wuschel in Cell 184 [Cell 184]
   modifiers: Brusselator Variable A in Cell 184 [Cell 184] (raises the rate), Diffusible Wuschel Inhibitor in Cell 184 [Cell 184] (lowers the rate)
   rate = Sigma(hw + A_184 * Twa + Twy * Y_184) * tauw^(-1)
185. Activation/Inhibition of Wuschel by A and Y in Cell 185: (nothing) => Wuschel in Cell 185 [Cell 185]
   modifiers: Brusselator Variable A in Cell 185 [Cell 185] (raises the rate), Diffusible Wuschel Inhibitor in Cell 185 [Cell 185] (lowers the rate)
   rate = Sigma(hw + A_185 * Twa + Twy * Y_185) * tauw^(-1)
186. Activation/Inhibition of Wuschel by A and Y in Cell 186: (nothing) => Wuschel in Cell 186 [Cell 186]
   modifiers: Brusselator Variable A in Cell 186 [Cell 186] (raises the rate), Diffusible Wuschel Inhibitor in Cell 186 [Cell 186] (lowers the rate)
   rate = Sigma(hw + A_186 * Twa + Twy * Y_186) * tauw^(-1)
187. Activation/Inhibition of Wuschel by A and Y in Cell 187: (nothing) => Wuschel in Cell 187 [Cell 187]
   modifiers: Brusselator Variable A in Cell 187 [Cell 187] (raises the rate), Diffusible Wuschel Inhibitor in Cell 187 [Cell 187] (lowers the rate)
   rate = Sigma(hw + A_187 * Twa + Twy * Y_187) * tauw^(-1)
188. Activation/Inhibition of Wuschel by A and Y in Cell 188: (nothing) => Wuschel in Cell 188 [Cell 188]
   modifiers: Brusselator Variable A in Cell 188 [Cell 188] (raises the rate), Diffusible Wuschel Inhibitor in Cell 188 [Cell 188] (lowers the rate)
   rate = Sigma(hw + A_188 * Twa + Twy * Y_188) * tauw^(-1)
189. Activation/Inhibition of Wuschel by A and Y in Cell 189: (nothing) => Wuschel in Cell 189 [Cell 189]
   modifiers: Brusselator Variable A in Cell 189 [Cell 189] (raises the rate), Diffusible Wuschel Inhibitor in Cell 189 [Cell 189] (lowers the rate)
   rate = Sigma(hw + A_189 * Twa + Twy * Y_189) * tauw^(-1)
190. Activation/Inhibition of Wuschel by A and Y in Cell 190: (nothing) => Wuschel in Cell 190 [Cell 190]
   modifiers: Brusselator Variable A in Cell 190 [Cell 190] (raises the rate), Diffusible Wuschel Inhibitor in Cell 190 [Cell 190] (lowers the rate)
   rate = Sigma(hw + A_190 * Twa + Twy * Y_190) * tauw^(-1)
191. Activation/Inhibition of Wuschel by A and Y in Cell 191: (nothing) => Wuschel in Cell 191 [Cell 191]
   modifiers: Brusselator Variable A in Cell 191 [Cell 191] (raises the rate), Diffusible Wuschel Inhibitor in Cell 191 [Cell 191] (lowers the rate)
   rate = Sigma(hw + A_191 * Twa + Twy * Y_191) * tauw^(-1)
192. Activation/Inhibition of Wuschel by A and Y in Cell 192: (nothing) => Wuschel in Cell 192 [Cell 192]
   modifiers: Brusselator Variable A in Cell 192 [Cell 192] (raises the rate), Diffusible Wuschel Inhibitor in Cell 192 [Cell 192] (lowers the rate)
   rate = Sigma(hw + A_192 * Twa + Twy * Y_192) * tauw^(-1)
193. Activation/Inhibition of Wuschel by A and Y in Cell 193: (nothing) => Wuschel in Cell 193 [Cell 193]
   modifiers: Brusselator Variable A in Cell 193 [Cell 193] (raises the rate), Diffusible Wuschel Inhibitor in Cell 193 [Cell 193] (lowers the rate)
   rate = Sigma(hw + A_193 * Twa + Twy * Y_193) * tauw^(-1)
194. Activation/Inhibition of Wuschel by A and Y in Cell 194: (nothing) => Wuschel in Cell 194 [Cell 194]
   modifiers: Brusselator Variable A in Cell 194 [Cell 194] (raises the rate), Diffusible Wuschel Inhibitor in Cell 194 [Cell 194] (lowers the rate)
   rate = Sigma(hw + A_194 * Twa + Twy * Y_194) * tauw^(-1)
195. Activation/Inhibition of Wuschel by A and Y in Cell 195: (nothing) => Wuschel in Cell 195 [Cell 195]
   modifiers: Brusselator Variable A in Cell 195 [Cell 195] (raises the rate), Diffusible Wuschel Inhibitor in Cell 195 [Cell 195] (lowers the rate)
   rate = Sigma(hw + A_195 * Twa + Twy * Y_195) * tauw^(-1)
196. Activation/Inhibition of Wuschel by A and Y in Cell 196: (nothing) => Wuschel in Cell 196 [Cell 196]
   modifiers: Brusselator Variable A in Cell 196 [Cell 196] (raises the rate), Diffusible Wuschel Inhibitor in Cell 196 [Cell 196] (lowers the rate)
   rate = Sigma(hw + A_196 * Twa + Twy * Y_196) * tauw^(-1)
197. Activation/Inhibition of Wuschel by A and Y in Cell 197: (nothing) => Wuschel in Cell 197 [Cell 197]
   modifiers: Brusselator Variable A in Cell 197 [Cell 197] (raises the rate), Diffusible Wuschel Inhibitor in Cell 197 [Cell 197] (lowers the rate)
   rate = Sigma(hw + A_197 * Twa + Twy * Y_197) * tauw^(-1)
198. Activation/Inhibition of Wuschel by A and Y in Cell 198: (nothing) => Wuschel in Cell 198 [Cell 198]
   modifiers: Brusselator Variable A in Cell 198 [Cell 198] (raises the rate), Diffusible Wuschel Inhibitor in Cell 198 [Cell 198] (lowers the rate)
   rate = Sigma(hw + A_198 * Twa + Twy * Y_198) * tauw^(-1)
199. Activation/Inhibition of Wuschel by A and Y in Cell 199: (nothing) => Wuschel in Cell 199 [Cell 199]
   modifiers: Brusselator Variable A in Cell 199 [Cell 199] (raises the rate), Diffusible Wuschel Inhibitor in Cell 199 [Cell 199] (lowers the rate)
   rate = Sigma(hw + A_199 * Twa + Twy * Y_199) * tauw^(-1)
200. Activation/Inhibition of Wuschel by A and Y in Cell 200: (nothing) => Wuschel in Cell 200 [Cell 200]
   modifiers: Brusselator Variable A in Cell 200 [Cell 200] (raises the rate), Diffusible Wuschel Inhibitor in Cell 200 [Cell 200] (lowers the rate)
   rate = Sigma(hw + A_200 * Twa + Twy * Y_200) * tauw^(-1)
201. Activation/Inhibition of Wuschel by A and Y in Cell 201: (nothing) => Wuschel in Cell 201 [Cell 201]
   modifiers: Brusselator Variable A in Cell 201 [Cell 201] (raises the rate), Diffusible Wuschel Inhibitor in Cell 201 [Cell 201] (lowers the rate)
   rate = Sigma(hw + A_201 * Twa + Twy * Y_201) * tauw^(-1)
202. Activation/Inhibition of Wuschel by A and Y in Cell 202: (nothing) => Wuschel in Cell 202 [Cell 202]
   modifiers: Brusselator Variable A in Cell 202 [Cell 202] (raises the rate), Diffusible Wuschel Inhibitor in Cell 202 [Cell 202] (lowers the rate)
   rate = Sigma(hw + A_202 * Twa + Twy * Y_202) * tauw^(-1)
203. Activation/Inhibition of Wuschel by A and Y in Cell 203: (nothing) => Wuschel in Cell 203 [Cell 203]
   modifiers: Brusselator Variable A in Cell 203 [Cell 203] (raises the rate), Diffusible Wuschel Inhibitor in Cell 203 [Cell 203] (lowers the rate)
   rate = Sigma(hw + A_203 * Twa + Twy * Y_203) * tauw^(-1)
204. Activation/Inhibition of Wuschel by A and Y in Cell 204: (nothing) => Wuschel in Cell 204 [Cell 204]
   modifiers: Brusselator Variable A in Cell 204 [Cell 204] (raises the rate), Diffusible Wuschel Inhibitor in Cell 204 [Cell 204] (lowers the rate)
   rate = Sigma(hw + A_204 * Twa + Twy * Y_204) * tauw^(-1)
205. Activation/Inhibition of Wuschel by A and Y in Cell 205: (nothing) => Wuschel in Cell 205 [Cell 205]
   modifiers: Brusselator Variable A in Cell 205 [Cell 205] (raises the rate), Diffusible Wuschel Inhibitor in Cell 205 [Cell 205] (lowers the rate)
   rate = Sigma(hw + A_205 * Twa + Twy * Y_205) * tauw^(-1)
206. Activation/Inhibition of Wuschel by A and Y in Cell 206: (nothing) => Wuschel in Cell 206 [Cell 206]
   modifiers: Brusselator Variable A in Cell 206 [Cell 206] (raises the rate), Diffusible Wuschel Inhibitor in Cell 206 [Cell 206] (lowers the rate)
   rate = Sigma(hw + A_206 * Twa + Twy * Y_206) * tauw^(-1)
207. Activation/Inhibition of Wuschel by A and Y in Cell 207: (nothing) => Wuschel in Cell 207 [Cell 207]
   modifiers: Brusselator Variable A in Cell 207 [Cell 207] (raises the rate), Diffusible Wuschel Inhibitor in Cell 207 [Cell 207] (lowers the rate)
   rate = Sigma(hw + A_207 * Twa + Twy * Y_207) * tauw^(-1)
208. Activation/Inhibition of Wuschel by A and Y in Cell 208: (nothing) => Wuschel in Cell 208 [Cell 208]
   modifiers: Brusselator Variable A in Cell 208 [Cell 208] (raises the rate), Diffusible Wuschel Inhibitor in Cell 208 [Cell 208] (lowers the rate)
   rate = Sigma(hw + A_208 * Twa + Twy * Y_208) * tauw^(-1)
209. Activation/Inhibition of Wuschel by A and Y in Cell 209: (nothing) => Wuschel in Cell 209 [Cell 209]
   modifiers: Brusselator Variable A in Cell 209 [Cell 209] (raises the rate), Diffusible Wuschel Inhibitor in Cell 209 [Cell 209] (lowers the rate)
   rate = Sigma(hw + A_209 * Twa + Twy * Y_209) * tauw^(-1)
210. Activation/Inhibition of Wuschel by A and Y in Cell 210: (nothing) => Wuschel in Cell 210 [Cell 210]
   modifiers: Brusselator Variable A in Cell 210 [Cell 210] (raises the rate), Diffusible Wuschel Inhibitor in Cell 210 [Cell 210] (lowers the rate)
   rate = Sigma(hw + A_210 * Twa + Twy * Y_210) * tauw^(-1)
211. Activation/Inhibition of Wuschel by A and Y in Cell 211: (nothing) => Wuschel in Cell 211 [Cell 211]
   modifiers: Brusselator Variable A in Cell 211 [Cell 211] (raises the rate), Diffusible Wuschel Inhibitor in Cell 211 [Cell 211] (lowers the rate)
   rate = Sigma(hw + A_211 * Twa + Twy * Y_211) * tauw^(-1)
212. Activation/Inhibition of Wuschel by A and Y in Cell 212: (nothing) => Wuschel in Cell 212 [Cell 212]
   modifiers: Brusselator Variable A in Cell 212 [Cell 212] (raises the rate), Diffusible Wuschel Inhibitor in Cell 212 [Cell 212] (lowers the rate)
   rate = Sigma(hw + A_212 * Twa + Twy * Y_212) * tauw^(-1)
213. Activation/Inhibition of Wuschel by A and Y in Cell 213: (nothing) => Wuschel in Cell 213 [Cell 213]
   modifiers: Brusselator Variable A in Cell 213 [Cell 213] (raises the rate), Diffusible Wuschel Inhibitor in Cell 213 [Cell 213] (lowers the rate)
   rate = Sigma(hw + A_213 * Twa + Twy * Y_213) * tauw^(-1)
214. Activation/Inhibition of Wuschel by A and Y in Cell 214: (nothing) => Wuschel in Cell 214 [Cell 214]
   modifiers: Brusselator Variable A in Cell 214 [Cell 214] (raises the rate), Diffusible Wuschel Inhibitor in Cell 214 [Cell 214] (lowers the rate)
   rate = Sigma(hw + A_214 * Twa + Twy * Y_214) * tauw^(-1)
215. Activation/Inhibition of Wuschel by A and Y in Cell 215: (nothing) => Wuschel in Cell 215 [Cell 215]
   modifiers: Brusselator Variable A in Cell 215 [Cell 215] (raises the rate), Diffusible Wuschel Inhibitor in Cell 215 [Cell 215] (lowers the rate)
   rate = Sigma(hw + A_215 * Twa + Twy * Y_215) * tauw^(-1)
216. Activation/Inhibition of Wuschel by A and Y in Cell 216: (nothing) => Wuschel in Cell 216 [Cell 216]
   modifiers: Brusselator Variable A in Cell 216 [Cell 216] (raises the rate), Diffusible Wuschel Inhibitor in Cell 216 [Cell 216] (lowers the rate)
   rate = Sigma(hw + A_216 * Twa + Twy * Y_216) * tauw^(-1)
217. Activation/Inhibition of Wuschel by A and Y in Cell 217: (nothing) => Wuschel in Cell 217 [Cell 217]
   modifiers: Brusselator Variable A in Cell 217 [Cell 217] (raises the rate), Diffusible Wuschel Inhibitor in Cell 217 [Cell 217] (lowers the rate)
   rate = Sigma(hw + A_217 * Twa + Twy * Y_217) * tauw^(-1)
218. Activation/Inhibition of Wuschel by A and Y in Cell 218: (nothing) => Wuschel in Cell 218 [Cell 218]
   modifiers: Brusselator Variable A in Cell 218 [Cell 218] (raises the rate), Diffusible Wuschel Inhibitor in Cell 218 [Cell 218] (lowers the rate)
   rate = Sigma(hw + A_218 * Twa + Twy * Y_218) * tauw^(-1)
219. Activation/Inhibition of Wuschel by A and Y in Cell 219: (nothing) => Wuschel in Cell 219 [Cell 219]
   modifiers: Brusselator Variable A in Cell 219 [Cell 219] (raises the rate), Diffusible Wuschel Inhibitor in Cell 219 [Cell 219] (lowers the rate)
   rate = Sigma(hw + A_219 * Twa + Twy * Y_219) * tauw^(-1)
220. Activation/Inhibition of Wuschel by A and Y in Cell 220: (nothing) => Wuschel in Cell 220 [Cell 220]
   modifiers: Brusselator Variable A in Cell 220 [Cell 220] (raises the rate), Diffusible Wuschel Inhibitor in Cell 220 [Cell 220] (lowers the rate)
   rate = Sigma(hw + A_220 * Twa + Twy * Y_220) * tauw^(-1)
221. Activation/Inhibition of Wuschel by A and Y in Cell 221: (nothing) => Wuschel in Cell 221 [Cell 221]
   modifiers: Brusselator Variable A in Cell 221 [Cell 221] (raises the rate), Diffusible Wuschel Inhibitor in Cell 221 [Cell 221] (lowers the rate)
   rate = Sigma(hw + A_221 * Twa + Twy * Y_221) * tauw^(-1)
222. Activation/Inhibition of Wuschel by A and Y in Cell 222: (nothing) => Wuschel in Cell 222 [Cell 222]
   modifiers: Brusselator Variable A in Cell 222 [Cell 222] (raises the rate), Diffusible Wuschel Inhibitor in Cell 222 [Cell 222] (lowers the rate)
   rate = Sigma(hw + A_222 * Twa + Twy * Y_222) * tauw^(-1)
223. Activation/Inhibition of Wuschel by A and Y in Cell 223: (nothing) => Wuschel in Cell 223 [Cell 223]
   modifiers: Brusselator Variable A in Cell 223 [Cell 223] (raises the rate), Diffusible Wuschel Inhibitor in Cell 223 [Cell 223] (lowers the rate)
   rate = Sigma(hw + A_223 * Twa + Twy * Y_223) * tauw^(-1)
224. Activation/Inhibition of Wuschel by A and Y in Cell 224: (nothing) => Wuschel in Cell 224 [Cell 224]
   modifiers: Brusselator Variable A in Cell 224 [Cell 224] (raises the rate), Diffusible Wuschel Inhibitor in Cell 224 [Cell 224] (lowers the rate)
   rate = Sigma(hw + A_224 * Twa + Twy * Y_224) * tauw^(-1)
225. Activation/Inhibition of Wuschel by A and Y in Cell 225: (nothing) => Wuschel in Cell 225 [Cell 225]
   modifiers: Brusselator Variable A in Cell 225 [Cell 225] (raises the rate), Diffusible Wuschel Inhibitor in Cell 225 [Cell 225] (lowers the rate)
   rate = Sigma(hw + A_225 * Twa + Twy * Y_225) * tauw^(-1)
226. Activation/Inhibition of Wuschel by A and Y in Cell 226: (nothing) => Wuschel in Cell 226 [Cell 226]
   modifiers: Brusselator Variable A in Cell 226 [Cell 226] (raises the rate), Diffusible Wuschel Inhibitor in Cell 226 [Cell 226] (lowers the rate)
   rate = Sigma(hw + A_226 * Twa + Twy * Y_226) * tauw^(-1)
227. Activation/Inhibition of Wuschel by A and Y in Cell 227: (nothing) => Wuschel in Cell 227 [Cell 227]
   modifiers: Brusselator Variable A in Cell 227 [Cell 227] (raises the rate), Diffusible Wuschel Inhibitor in Cell 227 [Cell 227] (lowers the rate)
   rate = Sigma(hw + A_227 * Twa + Twy * Y_227) * tauw^(-1)
228. Activation/Inhibition of Wuschel by A and Y in Cell 228: (nothing) => Wuschel in Cell 228 [Cell 228]
   modifiers: Brusselator Variable A in Cell 228 [Cell 228] (raises the rate), Diffusible Wuschel Inhibitor in Cell 228 [Cell 228] (lowers the rate)
   rate = Sigma(hw + A_228 * Twa + Twy * Y_228) * tauw^(-1)
229. Activation/Inhibition of Wuschel by A and Y in Cell 229: (nothing) => Wuschel in Cell 229 [Cell 229]
   modifiers: Brusselator Variable A in Cell 229 [Cell 229] (raises the rate), Diffusible Wuschel Inhibitor in Cell 229 [Cell 229] (lowers the rate)
   rate = Sigma(hw + A_229 * Twa + Twy * Y_229) * tauw^(-1)
230. Activation/Inhibition of Wuschel by A and Y in Cell 230: (nothing) => Wuschel in Cell 230 [Cell 230]
   modifiers: Brusselator Variable A in Cell 230 [Cell 230] (raises the rate), Diffusible Wuschel Inhibitor in Cell 230 [Cell 230] (lowers the rate)
   rate = Sigma(hw + A_230 * Twa + Twy * Y_230) * tauw^(-1)
231. Activation/Inhibition of Wuschel by A and Y in Cell 231: (nothing) => Wuschel in Cell 231 [Cell 231]
   modifiers: Brusselator Variable A in Cell 231 [Cell 231] (raises the rate), Diffusible Wuschel Inhibitor in Cell 231 [Cell 231] (lowers the rate)
   rate = Sigma(hw + A_231 * Twa + Twy * Y_231) * tauw^(-1)
232. Activation/Inhibition of Wuschel by A and Y in Cell 232: (nothing) => Wuschel in Cell 232 [Cell 232]
   modifiers: Brusselator Variable A in Cell 232 [Cell 232] (raises the rate), Diffusible Wuschel Inhibitor in Cell 232 [Cell 232] (lowers the rate)
   rate = Sigma(hw + A_232 * Twa + Twy * Y_232) * tauw^(-1)
233. Activation/Inhibition of Wuschel by A and Y in Cell 233: (nothing) => Wuschel in Cell 233 [Cell 233]
   modifiers: Brusselator Variable A in Cell 233 [Cell 233] (raises the rate), Diffusible Wuschel Inhibitor in Cell 233 [Cell 233] (lowers the rate)
   rate = Sigma(hw + A_233 * Twa + Twy * Y_233) * tauw^(-1)
234. Activation/Inhibition of Wuschel by A and Y in Cell 234: (nothing) => Wuschel in Cell 234 [Cell 234]
   modifiers: Brusselator Variable A in Cell 234 [Cell 234] (raises the rate), Diffusible Wuschel Inhibitor in Cell 234 [Cell 234] (lowers the rate)
   rate = Sigma(hw + A_234 * Twa + Twy * Y_234) * tauw^(-1)
235. Activation/Inhibition of Wuschel by A and Y in Cell 235: (nothing) => Wuschel in Cell 235 [Cell 235]
   modifiers: Brusselator Variable A in Cell 235 [Cell 235] (raises the rate), Diffusible Wuschel Inhibitor in Cell 235 [Cell 235] (lowers the rate)
   rate = Sigma(hw + A_235 * Twa + Twy * Y_235) * tauw^(-1)
236. Activation/Inhibition of Wuschel by A and Y in Cell 236: (nothing) => Wuschel in Cell 236 [Cell 236]
   modifiers: Brusselator Variable A in Cell 236 [Cell 236] (raises the rate), Diffusible Wuschel Inhibitor in Cell 236 [Cell 236] (lowers the rate)
   rate = Sigma(hw + A_236 * Twa + Twy * Y_236) * tauw^(-1)
237. Activation/Inhibition of Wuschel by A and Y in Cell 237: (nothing) => Wuschel in Cell 237 [Cell 237]
   modifiers: Brusselator Variable A in Cell 237 [Cell 237] (raises the rate), Diffusible Wuschel Inhibitor in Cell 237 [Cell 237] (lowers the rate)
   rate = Sigma(hw + A_237 * Twa + Twy * Y_237) * tauw^(-1)
238. Activation/Inhibition of Wuschel by A and Y in Cell 238: (nothing) => Wuschel in Cell 238 [Cell 238]
   modifiers: Brusselator Variable A in Cell 238 [Cell 238] (raises the rate), Diffusible Wuschel Inhibitor in Cell 238 [Cell 238] (lowers the rate)
   rate = Sigma(hw + A_238 * Twa + Twy * Y_238) * tauw^(-1)
239. Activation/Inhibition of Wuschel by A and Y in Cell 239: (nothing) => Wuschel in Cell 239 [Cell 239]
   modifiers: Brusselator Variable A in Cell 239 [Cell 239] (raises the rate), Diffusible Wuschel Inhibitor in Cell 239 [Cell 239] (lowers the rate)
   rate = Sigma(hw + A_239 * Twa + Twy * Y_239) * tauw^(-1)
240. Activation/Inhibition of Wuschel by A and Y in Cell 240: (nothing) => Wuschel in Cell 240 [Cell 240]
   modifiers: Brusselator Variable A in Cell 240 [Cell 240] (raises the rate), Diffusible Wuschel Inhibitor in Cell 240 [Cell 240] (lowers the rate)
   rate = Sigma(hw + A_240 * Twa + Twy * Y_240) * tauw^(-1)
241. Activation/Inhibition of Wuschel by A and Y in Cell 241: (nothing) => Wuschel in Cell 241 [Cell 241]
   modifiers: Brusselator Variable A in Cell 241 [Cell 241] (raises the rate), Diffusible Wuschel Inhibitor in Cell 241 [Cell 241] (lowers the rate)
   rate = Sigma(hw + A_241 * Twa + Twy * Y_241) * tauw^(-1)
242. Activation/Inhibition of Wuschel by A and Y in Cell 242: (nothing) => Wuschel in Cell 242 [Cell 242]
   modifiers: Brusselator Variable A in Cell 242 [Cell 242] (raises the rate), Diffusible Wuschel Inhibitor in Cell 242 [Cell 242] (lowers the rate)
   rate = Sigma(hw + A_242 * Twa + Twy * Y_242) * tauw^(-1)
243. Activation/Inhibition of Wuschel by A and Y in Cell 243: (nothing) => Wuschel in Cell 243 [Cell 243]
   modifiers: Brusselator Variable A in Cell 243 [Cell 243] (raises the rate), Diffusible Wuschel Inhibitor in Cell 243 [Cell 243] (lowers the rate)
   rate = Sigma(hw + A_243 * Twa + Twy * Y_243) * tauw^(-1)
244. Activation/Inhibition of Wuschel by A and Y in Cell 244: (nothing) => Wuschel in Cell 244 [Cell 244]
   modifiers: Brusselator Variable A in Cell 244 [Cell 244] (raises the rate), Diffusible Wuschel Inhibitor in Cell 244 [Cell 244] (lowers the rate)
   rate = Sigma(hw + A_244 * Twa + Twy * Y_244) * tauw^(-1)
245. Activation/Inhibition of Wuschel by A and Y in Cell 245: (nothing) => Wuschel in Cell 245 [Cell 245]
   modifiers: Brusselator Variable A in Cell 245 [Cell 245] (raises the rate), Diffusible Wuschel Inhibitor in Cell 245 [Cell 245] (lowers the rate)
   rate = Sigma(hw + A_245 * Twa + Twy * Y_245) * tauw^(-1)
246. Activation/Inhibition of Wuschel by A and Y in Cell 246: (nothing) => Wuschel in Cell 246 [Cell 246]
   modifiers: Brusselator Variable A in Cell 246 [Cell 246] (raises the rate), Diffusible Wuschel Inhibitor in Cell 246 [Cell 246] (lowers the rate)
   rate = Sigma(hw + A_246 * Twa + Twy * Y_246) * tauw^(-1)
247. Activation/Inhibition of Wuschel by A and Y in Cell 247: (nothing) => Wuschel in Cell 247 [Cell 247]
   modifiers: Brusselator Variable A in Cell 247 [Cell 247] (raises the rate), Diffusible Wuschel Inhibitor in Cell 247 [Cell 247] (lowers the rate)
   rate = Sigma(hw + A_247 * Twa + Twy * Y_247) * tauw^(-1)
248. Activation/Inhibition of Wuschel by A and Y in Cell 248: (nothing) => Wuschel in Cell 248 [Cell 248]
   modifiers: Brusselator Variable A in Cell 248 [Cell 248] (raises the rate), Diffusible Wuschel Inhibitor in Cell 248 [Cell 248] (lowers the rate)
   rate = Sigma(hw + A_248 * Twa + Twy * Y_248) * tauw^(-1)
249. Activation/Inhibition of Wuschel by A and Y in Cell 249: (nothing) => Wuschel in Cell 249 [Cell 249]
   modifiers: Brusselator Variable A in Cell 249 [Cell 249] (raises the rate), Diffusible Wuschel Inhibitor in Cell 249 [Cell 249] (lowers the rate)
   rate = Sigma(hw + A_249 * Twa + Twy * Y_249) * tauw^(-1)
250. Activation/Inhibition of Wuschel by A and Y in Cell 250: (nothing) => Wuschel in Cell 250 [Cell 250]
   modifiers: Brusselator Variable A in Cell 250 [Cell 250] (raises the rate), Diffusible Wuschel Inhibitor in Cell 250 [Cell 250] (lowers the rate)
   rate = Sigma(hw + A_250 * Twa + Twy * Y_250) * tauw^(-1)
251. Activation/Inhibition of Wuschel by A and Y in Cell 251: (nothing) => Wuschel in Cell 251 [Cell 251]
   modifiers: Brusselator Variable A in Cell 251 [Cell 251] (raises the rate), Diffusible Wuschel Inhibitor in Cell 251 [Cell 251] (lowers the rate)
   rate = Sigma(hw + A_251 * Twa + Twy * Y_251) * tauw^(-1)
252. Activation/Inhibition of Wuschel by A and Y in Cell 252: (nothing) => Wuschel in Cell 252 [Cell 252]
   modifiers: Brusselator Variable A in Cell 252 [Cell 252] (raises the rate), Diffusible Wuschel Inhibitor in Cell 252 [Cell 252] (lowers the rate)
   rate = Sigma(hw + A_252 * Twa + Twy * Y_252) * tauw^(-1)
253. Activation/Inhibition of Wuschel by A and Y in Cell 253: (nothing) => Wuschel in Cell 253 [Cell 253]
   modifiers: Brusselator Variable A in Cell 253 [Cell 253] (raises the rate), Diffusible Wuschel Inhibitor in Cell 253 [Cell 253] (lowers the rate)
   rate = Sigma(hw + A_253 * Twa + Twy * Y_253) * tauw^(-1)
254. Removal of Wus in Cell 1: Wuschel in Cell 1 [Cell 1] => (nothing)
   rate = dw * Wus_1
255. Removal of Wus in Cell 2: Wuschel in Cell 2 [Cell 2] => (nothing)
   rate = dw * Wus_2
256. Removal of Wus in Cell 3: Wuschel in Cell 3 [Cell 3] => (nothing)
   rate = dw * Wus_3
257. Removal of Wus in Cell 4: Wuschel in Cell 4 [Cell 4] => (nothing)
   rate = dw * Wus_4
258. Removal of Wus in Cell 5: Wuschel in Cell 5 [Cell 5] => (nothing)
   rate = dw * Wus_5
259. Removal of Wus in Cell 6: Wuschel in Cell 6 [Cell 6] => (nothing)
   rate = dw * Wus_6
260. Removal of Wus in Cell 7: Wuschel in Cell 7 [Cell 7] => (nothing)
   rate = dw * Wus_7
261. Removal of Wus in Cell 8: Wuschel in Cell 8 [Cell 8] => (nothing)
   rate = dw * Wus_8
262. Removal of Wus in Cell 9: Wuschel in Cell 9 [Cell 9] => (nothing)
   rate = dw * Wus_9
263. Removal of Wus in Cell 10: Wuschel in Cell 10 [Cell 10] => (nothing)
   rate = dw * Wus_10
264. Removal of Wus in Cell 11: Wuschel in Cell 11 [Cell 11] => (nothing)
   rate = dw * Wus_11
265. Removal of Wus in Cell 12: Wuschel in Cell 12 [Cell 12] => (nothing)
   rate = dw * Wus_12
266. Removal of Wus in Cell 13: Wuschel in Cell 13 [Cell 13] => (nothing)
   rate = dw * Wus_13
267. Removal of Wus in Cell 14: Wuschel in Cell 14 [Cell 14] => (nothing)
   rate = dw * Wus_14